Organism: Homo sapiens
Source: HGNC, mainclass

Members (16):
1. KIR2DL1, KIR2DL2, KIR2DL3, KIR2DL4, KIR2DL5A, KIR2DL5B, KIR2DS1, KIR2DS2, KIR2DS3, KIR2DS4, KIR2DS5, KIR3DL1, KIR3DL2, KIR3DL3, KIR3DS1, KIR3DX1

Category: Killer cell immunoglobulin like receptors